EC 1.13.11.4: gentisate 1,2-dioxygenase (BRENDA) (part 2 of 4)

Activators (+):
- 2-mercaptoethanol (stimulated by 2 mM); Pseudomonas putida, Pseudomonas alcaligenes [Feng 1999]
- ascorbate; Comamonas testosteroni, Delftia acidovorans [Harpel 1990a]
- dithiothreitol; Comamonas testosteroni, Delftia acidovorans [Harpel 1990a]
- Fe2+; Moraxella osloensis, Rhodococcus erythropolis, Pseudomonas putida, Pseudomonas alcaligenes [Crawford 1975, Suemori 1993, Feng 1999]
- Fe2+ (strictly dependent on); Geobacillus stearothermophilus [Kiemer 1996]
- glycerol (stimulated by 10% (v/v)); Pseudomonas putida, Pseudomonas alcaligenes [Feng 1999]
- L-cysteine (stimulated by 2 mM); Pseudomonas putida, Pseudomonas alcaligenes [Feng 1999]
- Mn2+; Rhodococcus erythropolis [Suemori 1993]

Inhibitors (-):
- K+, Na+, Mg2+, and Ca2+ do not inhibit the activity; Pseudomonas alcaligenes [Feng 1999]
- K+, Na+, and Ca2+, do not inhibit the activity; Pseudomonas putida [Feng 1999]
- no inhibition by 5 mM Ca2+ and K+; Escherichia coli [Adams 2006]
- 1-hydroxy 2 naphthoate (0.33 mM, 19% of wild type enzyme activity remaining); Xanthobacter polyaromaticivorans [Hirano 2007]
- 2,2'-dipyridyl; Rhodococcus erythropolis, Haloferax sp. [Suemori 1993, Fu 1999]
- 2,2'-dipyridyl (0.05 mM, over 90% inhibition); Moraxella osloensis [Crawford 1975]
- 2,3-Dihydroxybenzoate; Rhodococcus opacus [Subbotina 2021]
- 2,4-Dihydroxybenzoate; Rhodococcus opacus [Subbotina 2021]
- 2,6-dihydroxybenzoate; Rhodococcus opacus [Subbotina 2021]
- 3-hydroxybenzoate; Delftia acidovorans [Harpel 1990c]
- 4-Chlorocatechol; Rhodococcus opacus [Subbotina 2021]
- 4-methylcatechol; Rhodococcus opacus [Subbotina 2021]
- 5-chlorosalicylate; Rhodococcus opacus [Subbotina 2021]
- Ag+ (1 mM, severely inhibited); Rhizorhabdus dicambivorans [Li 2020]
- Al3+ (1 mM, moderately inhibited); Rhizorhabdus dicambivorans [Li 2020]
- Ca2+ (5 mM, partial inhibition); Pseudomonas alcaligenes [Yeo 2007]
- catechol; Rhodococcus opacus [Subbotina 2021]
- Cd2+; Rhodococcus erythropolis [Suemori 1993]
- Cd2+ (1 mM, severely inhibited); Rhizorhabdus dicambivorans [Li 2020]
- Co2+ (1 mM, moderately inhibited); Rhizorhabdus dicambivorans [Li 2020]
- Co2+ (the addition of 0.005 mM Co2+ does inhibit enzyme activity to 53%); Martelella sp. AD-3 [Huang 2015]
- Cu2+; Rhodococcus erythropolis [Suemori 1993]
- Cu2+ (1 mM, complete inactivation); Klebsiella pneumoniae [Suarez 1996]
- Cu2+ (2 mM, complete inhibition); Ruegeria pomeroyi [Liu 2007b]
- Cu2+ (5 mM complete inactivation; complete inhibition at 5 mM); Pseudomonas alcaligenes, Pseudomonas putida [Feng 1999]
- Cu2+ (5 mM, complete inhibition); Pseudomonas alcaligenes [Yeo 2007]
- Cu2+ (5 mM, complete inhibition at pH 8.0); Escherichia coli [Adams 2006]
- EDTA (100 mM, 85% inactivation); Klebsiella pneumoniae [Suarez 1996]
- EDTA (100 mM, complete inhibition); Ruegeria pomeroyi [Liu 2007b]
- EDTA (4.95% residual activity at 5 mM); Pseudomonas putida [Feng 1999]
- EDTA (5 mM, moderately inhibited); Rhizorhabdus dicambivorans [Li 2020]
- EDTA (5 mM, more than 95% inhibition); Pseudomonas alcaligenes [Yeo 2007]
- EDTA (60.24% residual activity at 5 mM); Pseudomonas alcaligenes [Feng 1999]
- EDTA (complete inhibition at pH 8.0); Escherichia coli [Adams 2006]
- Fe (2 mM, complete inactivation); Xanthobacter polyaromaticivorans [Hirano 2007]
- Fe2+ (1 mM, complete inactivation); Pseudomonas alcaligenes [Yeo 2007]
- Fe3+ (2 mM); Ruegeria pomeroyi [Liu 2007b]
- Fe3+ (2 mM, complete inactivation); Klebsiella pneumoniae [Suarez 1996]
- H2O2 (3 mM, 90% inactivation); Klebsiella pneumoniae [Suarez 1996]
- Hg2+; Rhodococcus erythropolis [Suemori 1993]
- Hg2+ (1 mM, severely inhibited); Rhizorhabdus dicambivorans [Li 2020]
- Hg2+ (2 mM, complete inhibition); Ruegeria pomeroyi [Liu 2007b]
- Hg2+ (5 mM, more than 95% inhibition); Pseudomonas alcaligenes [Yeo 2007]
- homogentisate; Rhodococcus opacus [Subbotina 2021]
- Hydroxyquinol; Rhodococcus opacus [Subbotina 2021]
- iodoacetic acid; Rhodococcus erythropolis [Suemori 1993]
- Li2SO4 (5 mM 5-10% inhibition at pH 8.0); Escherichia coli [Adams 2006]
- Mg2+ (66% residual activity at 5 mM); Pseudomonas putida [Feng 1999]
- MgSO4 (5 mM, 5-10% inhibition at pH 8.0); Escherichia coli [Adams 2006]
- Mn2+ (1 mM, moderately inhibited); Rhizorhabdus dicambivorans [Li 2020]
- Mn2+ (10 mM, complete inactivation); Klebsiella pneumoniae [Suarez 1996]
- Mn2+ (2 mM); Ruegeria pomeroyi [Liu 2007b]
- Mn2+ (22.36% residual activity at 5 mM); Pseudomonas putida [Feng 1999]
- Mn2+ (5 mM, complete inhibition at pH 8.0); Escherichia coli [Adams 2006]
- Mn2+ (5 mM, partial inhibition); Pseudomonas alcaligenes [Yeo 2007]
- Mn2+ (73.96% residual activity at 5 mM); Pseudomonas alcaligenes [Feng 1999]
- Na+ (5 mM, partial inhibition); Pseudomonas alcaligenes [Yeo 2007]
- Na2SO4 (5 mM, 5-10% inhibition at pH 8.0); Escherichia coli [Adams 2006]
- Ni2+ (1 mM, moderately inhibited); Rhizorhabdus dicambivorans [Li 2020]
- o-phenanthroline; Rhodococcus erythropolis [Suemori 1993]
- o-phenanthroline (0.05 mM, over 90% inhibition); Moraxella osloensis [Crawford 1975]
- Pb2+; Rhodococcus erythropolis [Suemori 1993]
- salicylate; Delftia acidovorans, Corynebacterium glutamicum, Rhodococcus opacus [Harpel 1990c, Eppinger 2017, Subbotina 2021]
- salicylate (0.33 mM, 38% of wild type enzyme activity remaining); Xanthobacter polyaromaticivorans [Hirano 2007]
- Sodium arsenate; Rhodococcus erythropolis [Suemori 1993]
- Thiosalicylate; Delftia acidovorans [Harpel 1990c]
- Tiron; Rhodococcus erythropolis [Suemori 1993]
- Tiron (4,5-dihydroxy-m-benzene disulfonic acid, 0.17 mM, 23% inhibition); Moraxella osloensis [Crawford 1975]
- Zn2+ (1 mM, severely inhibited); Rhizorhabdus dicambivorans [Li 2020]
- Zn2+ (10 mM, complete inactivation); Klebsiella pneumoniae [Suarez 1996]
- Zn2+ (2 mM); Ruegeria pomeroyi [Liu 2007b]
- Zn2+ (2.58% residual activity at 5 mM); Pseudomonas alcaligenes [Feng 1999]
- Zn2+ (4.69% residual activity at 5 mM); Pseudomonas putida [Feng 1999]
- Zn2+ (5 mM, complete inhibition at pH 8.0); Escherichia coli [Adams 2006]
- Zn2+ (5 mM, more than 95% inhibition); Pseudomonas alcaligenes [Yeo 2007]

Ki:
- 0.00145 mM for 4-Chlorocatechol (pH 8.5, 25°C); Rhodococcus opacus [Subbotina 2021]
- 0.0067 mM for 4-methylcatechol (pH 8.5, 25°C); Rhodococcus opacus [Subbotina 2021]
- 0.0449 mM for catechol (pH 8.5, 25°C); Rhodococcus opacus [Subbotina 2021]
- 0.057 mM for 5-chlorosalicylate (pH 8.5, 25°C); Rhodococcus opacus [Subbotina 2021]
- 0.22 mM for 2,6-dihydroxybenzoate (pH 8.5, 25°C); Rhodococcus opacus [Subbotina 2021]
- 0.33 mM for Hydroxyquinol (pH 8.5, 25°C); Rhodococcus opacus [Subbotina 2021]
- 0.444 mM for homogentisate (pH 8.5, 25°C); Rhodococcus opacus [Subbotina 2021]
- 0.81 mM for salicylate (pH 8.5, 25°C); Rhodococcus opacus [Subbotina 2021]
- 1.069 mM for 2,3-Dihydroxybenzoate (pH 8.5, 25°C); Rhodococcus opacus [Subbotina 2021]
- 1.13 mM for 2,4-Dihydroxybenzoate (pH 8.5, 25°C); Rhodococcus opacus [Subbotina 2021]

KM:
- 0.0043 mM for 3-Isopropylgentisate (in 0.1 M phosphate buffer, pH 7.4, at 23°C); Pseudomonas putida [Feng 1999]
- 0.0071 mM for gentisate; Moraxella osloensis [Crawford 1975]
- 0.011 mM for 2,5-Dihydroxybenzoate; Escherichia coli [Adams 2006]
- 0.011 mM for 3-Bromogentisate (in 0.1 M phosphate buffer, pH 7.4, at 23°C); Pseudomonas putida [Feng 1999]
- 0.01155 mM for 3-Ethylgentisate (pH 7.4, 23°C); Pseudomonas alcaligenes [Yeo 2007]
- 0.012 mM for 2,5-Dihydroxybenzoate; Ruegeria pomeroyi [Liu 2007b, Chen 2008]
- 0.012 mM for salicylate; Pseudaminobacter salicylatoxidans [Hintner 2001]
- 0.012 mM for salicylate (pH 8.0); Pseudaminobacter salicylatoxidans [Hintner 2004a]
- 0.012 mM for salicylate (pH 8.0, temperature not specified in the publication); Pseudaminobacter salicylatoxidans [Hintner 2004b]
- 0.015 mM for 3-Bromogentisate (in 0.1 M phosphate buffer, pH 7.4, at 23°C); Pseudomonas alcaligenes [Feng 1999]
- 0.015 mM for 4-Fluorogentisate; Delftia acidovorans [Harpel 1990a]
- 0.015 mM for gentisate; Sphingomonas sp. [Werwath 1998]
- 0.017 mM for salicylate (wild-type enzyme, pH and temperature not specified in the publication); Pseudaminobacter salicylatoxidans [Ferraroni 2013]
- 0.018 mM for 3-Bromogentisate; Delftia acidovorans [Harpel 1990a]
- 0.0181 mM for 2,5-Dihydroxybenzoate (pH 7.4, 30°C); Rhizorhabdus dicambivorans [Li 2020]
- 0.0186 mM for 2,5-Dihydroxybenzoate; Xanthobacter polyaromaticivorans [Hirano 2007]
- 0.0209 mM for 1-hydroxy 2 naphthoate; Xanthobacter polyaromaticivorans [Hirano 2007]
- 0.02326 mM for 4-Chlorogentisate (wild type enzyme, in 0.1 M KH2PO4 buffer (pH 7.4) at 23°C); Pseudomonas alcaligenes [Tan 2005]
- 0.025 mM for 4-Chlorogentisate; Delftia acidovorans [Harpel 1990a]
- 0.0264 mM for 2,5-Dihydroxybenzoate (at pH 7.0 and 23°C); Martelella sp. AD-3 [Huang 2015]
- 0.027 mM for 3-chlorosalicylate (pH 8.0); Pseudaminobacter salicylatoxidans [Hintner 2004a]
- 0.027 mM for 3-chlorosalicylate (pH 8.0, temperature not specified in the publication); Pseudaminobacter salicylatoxidans [Hintner 2004b]
- 0.027 mM for 3-Methylgentisate; Delftia acidovorans [Harpel 1990a]
- 0.028 mM for 4-methylsalicylate (pH 8.0); Pseudaminobacter salicylatoxidans [Hintner 2004a]
- 0.028 mM for 4-methylsalicylate (pH 8.0, temperature not specified in the publication); Pseudaminobacter salicylatoxidans [Hintner 2004b]
- 0.029 mM for 3-Bromogentisate (pH 7.4, 23°C); Pseudomonas alcaligenes [Yeo 2007]
- 0.0313 mM for 3-Isopropylgentisate (pH 7.4, 23°C); Pseudomonas alcaligenes [Yeo 2007]
- 0.035 mM for 3-Fluorogentisate; Delftia acidovorans [Harpel 1990a]
- 0.036 mM for 3-Chlorogentisate (pH 7.4, 30°C); Rhizorhabdus dicambivorans [Li 2020]
- 0.036 mM for 3-Methylgentisate (in 0.1 M phosphate buffer, pH 7.4, at 23°C); Pseudomonas putida [Feng 1999]
- 0.039 mM for 4-hydroxysalicylate (pH 8.0); Pseudaminobacter salicylatoxidans [Hintner 2004a]
- 0.039 mM for 4-hydroxysalicylate (pH 8.0, temperature not specified in the publication); Pseudaminobacter salicylatoxidans [Hintner 2004b]
- 0.04 mM for 2,5-Dihydroxybenzoate (pH 8.5, 25°C); Rhodococcus opacus [Subbotina 2021]
- 0.044 mM for 4-Fluorogentisate; Comamonas testosteroni [Harpel 1990a]
- 0.045 mM for 1,4-dihydroxy-2-naphthoate; Delftia acidovorans [Harpel 1990a]
- 0.04591 mM for 3-Bromogentisate (wild type enzyme, in 0.1 M KH2PO4 buffer (pH 7.4) at 23°C); Pseudomonas alcaligenes [Tan 2005]
- 0.047 mM for 5-Fluorosalicylate (wild-type enzyme, pH and temperature not specified in the publication); Pseudaminobacter salicylatoxidans [Ferraroni 2013]
- 0.048 mM for 3-Isopropylgentisate; Delftia acidovorans [Harpel 1990a]
- 0.05 mM for 3-Fluorogentisate; Comamonas testosteroni [Harpel 1990a]
- 0.0505 mM for 3-Fluorogentisate (pH 7.4, 23°C); Pseudomonas alcaligenes [Yeo 2007]
- 0.052 mM for gentisate; Klebsiella pneumoniae [Suarez 1996]
- 0.053 mM for 3-Isopropylgentisate (in 0.1 M phosphate buffer, pH 7.4, at 23°C); Pseudomonas alcaligenes [Feng 1999]
- 0.0549 mM for 3-Methylgentisate (pH 7.4, 23°C); Pseudomonas alcaligenes [Yeo 2007]
- 0.055 mM for O2; Delftia acidovorans [Harpel 1990c]
- 0.056 mM for 2,5-Dihydroxybenzoate; Ralstonia solanacearum [Liu 2007a]
- 0.057 mM for 4-Methylgentisate; Delftia acidovorans [Harpel 1990a]
- 0.06069 mM for 4-Chlorogentisate (mutant enzyme Y181F, in 0.1 M KH2PO4 buffer (pH 7.4) at 23°C); Pseudomonas alcaligenes [Tan 2005]
- 0.06234 mM for 3-Methylgentisate (wild type enzyme, in 0.1 M KH2PO4 buffer (pH 7.4) at 23°C); Pseudomonas alcaligenes [Tan 2005]
- 0.067 mM for 3-hydroxysalicylate (pH 8.0); Pseudaminobacter salicylatoxidans [Hintner 2004a]
- 0.067 mM for 3-hydroxysalicylate (pH 8.0, temperature not specified in the publication); Pseudaminobacter salicylatoxidans [Hintner 2004b]
- 0.06769 mM for 3-Isopropylgentisate (mutant enzyme Y181F, in 0.1 M KH2PO4 buffer (pH 7.4) at 23°C); Pseudomonas alcaligenes [Tan 2005]
- 0.06843 mM for 2,5-Dihydroxybenzoate (mutant enzyme Y181F, in 0.1 M KH2PO4 buffer (pH 7.4) at 23°C); Pseudomonas alcaligenes [Tan 2005]
- 0.071 mM for 3-bromosalicylate (pH 8.0); Pseudaminobacter salicylatoxidans [Hintner 2004a]
- 0.071 mM for 3-bromosalicylate (pH 8.0, temperature not specified in the publication); Pseudaminobacter salicylatoxidans [Hintner 2004b]
- 0.07258 mM for 4-Methylgentisate (mutant enzyme Y181F, in 0.1 M KH2PO4 buffer (pH 7.4) at 23°C); Pseudomonas alcaligenes [Tan 2005]
- 0.074 mM for gentisate; Delftia acidovorans [Harpel 1990a]
- 0.07426 mM for 4-Methylgentisate (wild type enzyme, in 0.1 M KH2PO4 buffer (pH 7.4) at 23°C); Pseudomonas alcaligenes [Tan 2005]
- 0.076 mM for 3-Methylgentisate (in 0.1 M phosphate buffer, pH 7.4, at 23°C); Pseudomonas alcaligenes [Feng 1999]
- 0.07669 mM for 3-Fluorogentisate (wild type enzyme, in 0.1 M KH2PO4 buffer (pH 7.4) at 23°C); Pseudomonas alcaligenes [Tan 2005]
- 0.07826 mM for 3-Bromogentisate (mutant enzyme Y181F, in 0.1 M KH2PO4 buffer (pH 7.4) at 23°C); Pseudomonas alcaligenes [Tan 2005]
- 0.079 mM for gentisate; Pseudaminobacter salicylatoxidans [Hintner 2001]
- 0.079 mM for gentisate (pH 8.0); Pseudaminobacter salicylatoxidans [Hintner 2004a]
- 0.079 mM for gentisate (pH 8.0, temperature not specified in the publication); Pseudaminobacter salicylatoxidans [Hintner 2004b]
- 0.07937 mM for 3-Isopropylgentisate (wild type enzyme, in 0.1 M KH2PO4 buffer (pH 7.4) at 23°C); Pseudomonas alcaligenes [Tan 2005]
- 0.08 mM for gentisate; Delftia acidovorans [Harpel 1990c]
- 0.085 mM for 5-chlorosalicylate (pH 8.0); Pseudaminobacter salicylatoxidans [Hintner 2004a]
- 0.085 mM for 5-chlorosalicylate (pH 8.0, temperature not specified in the publication); Pseudaminobacter salicylatoxidans [Hintner 2004b]
- 0.085 mM for gentisate; Comamonas testosteroni [Harpel 1990a]
- 0.0862 mM for 2,5-Dihydroxybenzoate (wild type enzyme, in 0.1 M KH2PO4 buffer (pH 7.4) at 23°C); Pseudomonas alcaligenes [Tan 2005]
- 0.08734 mM for 3-Methylgentisate (mutant enzyme Y181F, in 0.1 M KH2PO4 buffer (pH 7.4) at 23°C); Pseudomonas alcaligenes [Tan 2005]
- 0.08962 mM for 3-Fluorogentisate (mutant enzyme Y181F, in 0.1 M KH2PO4 buffer (pH 7.4) at 23°C); Pseudomonas alcaligenes [Tan 2005]
- 0.091 mM for 5-Fluorosalicylate (pH 8.0); Pseudaminobacter salicylatoxidans [Hintner 2004a]
- 0.091 mM for 5-Fluorosalicylate (pH 8.0, temperature not specified in the publication); Pseudaminobacter salicylatoxidans [Hintner 2004b]
- 0.092 mM for gentisate; Pseudomonas alcaligenes [Feng 1999]
- 0.092 mM for gentisate (in 0.1 M phosphate buffer, pH 7.4, at 23°C); Pseudomonas alcaligenes [Feng 1999]
- 0.094 mM for 3,5-Dibromosalicylate (pH 8.0); Pseudaminobacter salicylatoxidans [Hintner 2004a]
- 0.096 mM for O2; Comamonas testosteroni [Harpel 1990a]
- 0.1 mM for 4-chlorosalicylate (pH 8.0); Pseudaminobacter salicylatoxidans [Hintner 2004a]
- 0.1 mM for 4-chlorosalicylate (pH 8.0, temperature not specified in the publication); Pseudaminobacter salicylatoxidans [Hintner 2004b]
- 0.113 mM for 2,5-Dihydroxybenzoate (pH 7.4, 23°C); Pseudomonas alcaligenes [Yeo 2007]
- 0.116 mM for 3-methylsalicylate (pH 8.0); Pseudaminobacter salicylatoxidans [Hintner 2004a]
- 0.116 mM for 3-methylsalicylate (pH 8.0, temperature not specified in the publication); Pseudaminobacter salicylatoxidans [Hintner 2004b]
- 0.126 mM for 5-bromosalicylate (pH 8.0); Pseudaminobacter salicylatoxidans [Hintner 2004a]
- 0.13 mM for 2,5-Dihydroxybenzoate (at pH 8.0 and 25°C); Corynebacterium glutamicum [Eppinger 2017]
- 0.134 mM for 1-hydroxy-2-naphthoate; Pseudaminobacter salicylatoxidans [Hintner 2001]
- 0.14 mM for 1-hydroxynaphthalene-2-carboxylic acid (wild-type enzyme, pH and temperature not specified in the publication); Pseudaminobacter salicylatoxidans [Ferraroni 2013]
- 0.14 mM for 3,4-Dimethylgentisate; Delftia acidovorans [Harpel 1990a]
- 0.143 mM for gentisate; Pseudomonas putida [Feng 1999]
- 0.143 mM for gentisate (in 0.1 M phosphate buffer, pH 7.4, at 23°C); Pseudomonas putida [Feng 1999]
- 0.167 mM for gentisate (wild-type enzyme, pH and temperature not specified in the publication); Pseudaminobacter salicylatoxidans [Ferraroni 2013]
- 0.216 mM for 5-Aminosalicylate (wild-type enzyme, pH and temperature not specified in the publication); Pseudaminobacter salicylatoxidans [Ferraroni 2013]
- 0.24 mM for 4-Chlorogentisate; Comamonas testosteroni [Harpel 1990a]
- 0.285 mM for 3,4-dichlorosalicylate (pH 8.0); Pseudaminobacter salicylatoxidans [Hintner 2004a]
- 0.29 mM for 1,4-dihydroxy-2-naphthoate; Comamonas testosteroni [Harpel 1990a]
- 0.328 mM for 5-Methylsalicylate (pH 8.0); Pseudaminobacter salicylatoxidans [Hintner 2004a]
- 0.328 mM for 5-Methylsalicylate (pH 8.0, temperature not specified in the publication); Pseudaminobacter salicylatoxidans [Hintner 2004b]
- 0.33 mM for 3-Bromogentisate; Comamonas testosteroni [Harpel 1990a]
- 0.45 mM for 4-O-Methylgentisate; Comamonas testosteroni [Harpel 1990a]
- 0.52 mM for 4-Methylgentisate; Comamonas testosteroni [Harpel 1990a]
- 0.754 mM for 3,6-dichlorogentisate; Sphingomonas sp. [Werwath 1998]
- 0.788 mM for 5-Methylsalicylate (wild-type enzyme, pH and temperature not specified in the publication); Pseudaminobacter salicylatoxidans [Ferraroni 2013]
- 0.99 mM for 5-Fluorosalicylate (at pH 8.0 and 25°C); Corynebacterium glutamicum [Eppinger 2017]
- 1.18 mM for 3-O-Methylgentisate; Comamonas testosteroni [Harpel 1990a]
- 1.2 mM for 4-Isopropylgentisate; Comamonas testosteroni [Harpel 1990a]
- 1.23 mM for 4-Isopropylgentisate; Comamonas testosteroni [Harpel 1990a]
- 1.75 mM for 3-Methylgentisate; Comamonas testosteroni [Harpel 1990a]
- 2.3 mM for 3-aminosalicylate (pH 8.0); Pseudaminobacter salicylatoxidans [Hintner 2004a]
- 2.3 mM for 3-aminosalicylate (pH 8.0, temperature not specified in the publication); Pseudaminobacter salicylatoxidans [Hintner 2004b]
- 2.7 mM for 5-Aminosalicylate (at pH 8.0 and 25°C); Corynebacterium glutamicum [Eppinger 2017]
- 2.75 mM for 3-Isopropylgentisate; Comamonas testosteroni [Harpel 1990a]
- 3.1 mM for 5-Aminosalicylate; Pseudaminobacter salicylatoxidans [Hintner 2001]
- 3.1 mM for 5-Aminosalicylate (pH 8.0); Pseudaminobacter salicylatoxidans [Hintner 2004a]
- 3.1 mM for 5-Aminosalicylate (pH 8.0, temperature not specified in the publication); Pseudaminobacter salicylatoxidans [Hintner 2004b]
- 3.65 mM for 3-Ethylgentisate; Comamonas testosteroni [Harpel 1990a]
- 7.7 mM for 3,4-Dimethylgentisate; Comamonas testosteroni [Harpel 1990a]

kcat:
- 0.02 s-1 for 3,5-Dibromosalicylate (pH 8.0); Pseudaminobacter salicylatoxidans [Hintner 2004a]
- 0.1 s-1 for 5-bromosalicylate (pH 8.0); Pseudaminobacter salicylatoxidans [Hintner 2004a]
- 0.2 s-1 for 3,4-dichlorosalicylate (pH 8.0); Pseudaminobacter salicylatoxidans [Hintner 2004a]
- 0.2 s-1 for 4-Aminosalicylate (pH 8.0, temperature not specified in the publication); Pseudaminobacter salicylatoxidans [Hintner 2004b]
- 0.2 s-1 for 4-hydroxysalicylate (pH 8.0); Pseudaminobacter salicylatoxidans [Hintner 2004a]
- 0.2 s-1 for 4-hydroxysalicylate (pH 8.0, temperature not specified in the publication); Pseudaminobacter salicylatoxidans [Hintner 2004b]
- 0.3 s-1 for 3-bromosalicylate (pH 8.0); Pseudaminobacter salicylatoxidans [Hintner 2004a]
- 0.3 s-1 for 3-bromosalicylate (pH 8.0, temperature not specified in the publication); Pseudaminobacter salicylatoxidans [Hintner 2004b]
- 0.3 s-1 for 4-methylsalicylate (pH 8.0); Pseudaminobacter salicylatoxidans [Hintner 2004a]
- 0.3 s-1 for 4-methylsalicylate (pH 8.0, temperature not specified in the publication); Pseudaminobacter salicylatoxidans [Hintner 2004b]
- 0.37 s-1 for 2,5-Dihydroxybenzoate (pH 7.4, 30°C); Rhizorhabdus dicambivorans [Li 2020]
- 0.4 s-1 for 3-chlorosalicylate (pH 8.0); Pseudaminobacter salicylatoxidans [Hintner 2004a]
- 0.4 s-1 for 3-chlorosalicylate (pH 8.0, temperature not specified in the publication); Pseudaminobacter salicylatoxidans [Hintner 2004b]
- 0.5 s-1 for 3-hydroxysalicylate (pH 8.0); Pseudaminobacter salicylatoxidans [Hintner 2004a]
- 0.5 s-1 for 3-hydroxysalicylate (pH 8.0, temperature not specified in the publication); Pseudaminobacter salicylatoxidans [Hintner 2004b]
- 0.5 s-1 for 5-chlorosalicylate (pH 8.0); Pseudaminobacter salicylatoxidans [Hintner 2004a]
- 0.5 s-1 for 5-chlorosalicylate (pH 8.0, temperature not specified in the publication); Pseudaminobacter salicylatoxidans [Hintner 2004b]
- 0.565 s-1 for 1-hydroxy 2 naphthoate; Xanthobacter polyaromaticivorans [Hirano 2007]
- 0.7 s-1 for 4-bromosalicylate (pH 8.0); Pseudaminobacter salicylatoxidans [Hintner 2004a]
- 0.8 s-1 for 4-chlorosalicylate (pH 8.0); Pseudaminobacter salicylatoxidans [Hintner 2004a]
- 0.8 s-1 for 4-chlorosalicylate (pH 8.0, temperature not specified in the publication); Pseudaminobacter salicylatoxidans [Hintner 2004b]
- 0.9 s-1 for salicylate (wild-type enzyme, pH and temperature not specified in the publication); Pseudaminobacter salicylatoxidans [Ferraroni 2013]
- 1 s-1 for salicylate; Pseudaminobacter salicylatoxidans [Hintner 2001]
- 10.33 s-1 for 3-Chlorogentisate (pH 7.4, 30°C); Rhizorhabdus dicambivorans [Li 2020]
- 133 s-1 for gentisate (wild-type enzyme, pH and temperature not specified in the publication); Pseudaminobacter salicylatoxidans [Ferraroni 2013]
- 14.3 s-1 for 5-Methylsalicylate (pH 8.0); Pseudaminobacter salicylatoxidans [Hintner 2004a]
- 14.3 s-1 for 5-Methylsalicylate (pH 8.0, temperature not specified in the publication); Pseudaminobacter salicylatoxidans [Hintner 2004b]
- 161.29 s-1 for 2,5-Dihydroxybenzoate (at pH 7.0 and 23°C); Martelella sp. AD-3 [Huang 2015]
- 2.1 s-1 for 5-Methylsalicylate (wild-type enzyme, pH and temperature not specified in the publication); Pseudaminobacter salicylatoxidans [Ferraroni 2013]
- 2.3 s-1 for salicylate (pH 8.0); Pseudaminobacter salicylatoxidans [Hintner 2004a]
- 2.3 s-1 for salicylate (pH 8.0, temperature not specified in the publication); Pseudaminobacter salicylatoxidans [Hintner 2004b]
- 2.4 s-1 for 5-Fluorosalicylate (wild-type enzyme, pH and temperature not specified in the publication); Pseudaminobacter salicylatoxidans [Ferraroni 2013]
- 2.8 s-1 for 5-Aminosalicylate (wild-type enzyme, pH and temperature not specified in the publication); Pseudaminobacter salicylatoxidans [Ferraroni 2013]
- 2.9 s-1 for 3-methylsalicylate (pH 8.0); Pseudaminobacter salicylatoxidans [Hintner 2004a]
- 2.9 s-1 for 3-methylsalicylate (pH 8.0, temperature not specified in the publication); Pseudaminobacter salicylatoxidans [Hintner 2004b]
- 225 s-1 for gentisate (pH 8.0); Pseudaminobacter salicylatoxidans [Hintner 2004a]
- 225 s-1 for gentisate (pH 8.0, temperature not specified in the publication); Pseudaminobacter salicylatoxidans [Hintner 2004b]
- 24 s-1 for 1-hydroxynaphthalene-2-carboxylic acid (wild-type enzyme, pH and temperature not specified in the publication); Pseudaminobacter salicylatoxidans [Ferraroni 2013]
- 3.6 s-1 for 5-Fluorosalicylate (pH 8.0); Pseudaminobacter salicylatoxidans [Hintner 2004a]
- 3.6 s-1 for 5-Fluorosalicylate (pH 8.0, temperature not specified in the publication); Pseudaminobacter salicylatoxidans [Hintner 2004b]
- 322-328 s-1 for gentisate; Delftia acidovorans [Harpel 1990a, Harpel 1990c]
- 367-642 s-1 for gentisate; Comamonas testosteroni [Harpel 1990a]
- 4 s-1 for 3-aminosalicylate (pH 8.0); Pseudaminobacter salicylatoxidans [Hintner 2004a]
- 4 s-1 for 3-aminosalicylate (pH 8.0, temperature not specified in the publication); Pseudaminobacter salicylatoxidans [Hintner 2004b]
- 44 s-1 for 1-hydroxy-2-naphthoate; Pseudaminobacter salicylatoxidans [Hintner 2001]
- 5.5 s-1 for 2,5-Dihydroxybenzoate; Xanthobacter polyaromaticivorans [Hirano 2007]
- 59 s-1 for 5-Aminosalicylate; Pseudaminobacter salicylatoxidans [Hintner 2001]
- 59.3 s-1 for 5-Aminosalicylate (pH 8.0); Pseudaminobacter salicylatoxidans [Hintner 2004a]
- 59.3 s-1 for 5-Aminosalicylate (pH 8.0, temperature not specified in the publication); Pseudaminobacter salicylatoxidans [Hintner 2004b]
- 6.08 s-1 for 1-hydroxy 2 naphthoate; Xanthobacter polyaromaticivorans [Hirano 2007]
- 94 s-1 for gentisate; Pseudaminobacter salicylatoxidans [Hintner 2001]

kcat/KM:
- 0.4 mM-1 s-1 for 5-Fluorosalicylate (at pH 8.0 and 25°C); Corynebacterium glutamicum [Eppinger 2017]
- 1.1 mM-1 s-1 for 5-Aminosalicylate (at pH 8.0 and 25°C); Corynebacterium glutamicum [Eppinger 2017]
- 1.7 mM-1 s-1 for 3-aminosalicylate (pH 8.0, temperature not specified in the publication); Pseudaminobacter salicylatoxidans [Hintner 2004b]
- 11 mM-1 s-1 for 4-methylsalicylate (pH 8.0, temperature not specified in the publication); Pseudaminobacter salicylatoxidans [Hintner 2004b]
- 13.6 mM-1 s-1 for 3-chlorosalicylate (pH 8.0, temperature not specified in the publication); Pseudaminobacter salicylatoxidans [Hintner 2004b]
- 187.5 mM-1 s-1 for salicylate (pH 8.0, temperature not specified in the publication); Pseudaminobacter salicylatoxidans [Hintner 2004b]
- 19.1 mM-1 s-1 for 5-Aminosalicylate (pH 8.0, temperature not specified in the publication); Pseudaminobacter salicylatoxidans [Hintner 2004b]
- 20.44 mM-1 s-1 for 2,5-Dihydroxybenzoate (pH 7.4, 30°C); Rhizorhabdus dicambivorans [Li 2020]
- 2310 mM-1 s-1 for 2,5-Dihydroxybenzoate (at pH 8.0 and 25°C); Corynebacterium glutamicum [Eppinger 2017]
- 25 mM-1 s-1 for 3-methylsalicylate (pH 8.0, temperature not specified in the publication); Pseudaminobacter salicylatoxidans [Hintner 2004b]
- 28.4 mM-1 s-1 for gentisate (pH 8.0, temperature not specified in the publication); Pseudaminobacter salicylatoxidans [Hintner 2004b]
- 286.1 mM-1 s-1 for 3-Chlorogentisate (pH 7.4, 30°C); Rhizorhabdus dicambivorans [Li 2020]
- 3.6 mM-1 s-1 for 3-bromosalicylate (pH 8.0, temperature not specified in the publication); Pseudaminobacter salicylatoxidans [Hintner 2004b]
- 39.3 mM-1 s-1 for 5-Fluorosalicylate (pH 8.0, temperature not specified in the publication); Pseudaminobacter salicylatoxidans [Hintner 2004b]
- 43 mM-1 s-1 for 5-Methylsalicylate (pH 8.0, temperature not specified in the publication); Pseudaminobacter salicylatoxidans [Hintner 2004b]
- 6.2 mM-1 s-1 for 4-hydroxysalicylate (pH 8.0, temperature not specified in the publication); Pseudaminobacter salicylatoxidans [Hintner 2004b]
- 6.2 mM-1 s-1 for 5-chlorosalicylate (pH 8.0, temperature not specified in the publication); Pseudaminobacter salicylatoxidans [Hintner 2004b]
- 7.1 mM-1 s-1 for 3-hydroxysalicylate (pH 8.0, temperature not specified in the publication); Pseudaminobacter salicylatoxidans [Hintner 2004b]
- 8.1 mM-1 s-1 for 4-chlorosalicylate (pH 8.0, temperature not specified in the publication); Pseudaminobacter salicylatoxidans [Hintner 2004b]

Specific activity:
- activity is not detectable in pyruvate-grown cells; Haloferax sp. [Fu 1999]
- the protein shows gentisate 1,2-dioxygenase specific activity of 0.17 U/mg of protein; Corynebacterium glutamicum [Shen 2005]
- the specific activity of the purified recombinant enzyme is 102 units/mg at pH 7.5; Xanthobacter polyaromaticivorans [Hirano 2007]
- 0.04 µmol/min/mg (23ºC, with gentistate as substrate, G56 mutant); Pseudomonas alcaligenes [Yeo 2003]
- 0.08 µmol/min/mg (23ºC, with lactate as substrate, wild-type enzyme); Pseudomonas alcaligenes [Yeo 2003]
- 0.09 µmol/min/mg (23ºC, with 2,5-xylenol as substrate, G56 mutant); Pseudomonas alcaligenes [Yeo 2003]
- 0.11 µmol/min/mg (23ºC, with 3-hydroxybenzoate as substrate, G56 mutant); Pseudomonas alcaligenes [Yeo 2003]
- 0.45 µmol/min/mg (crude extract, at 23°C); Pseudomonas alcaligenes [Feng 1999]
- 0.52 µmol/min/mg (23ºC, with gentistate as substrate, wild-type enzyme); Pseudomonas alcaligenes [Yeo 2003]
- 0.6 µmol/min/mg (substrate: 2,5-dihydroxybenzoate, pH 7.4, 30°C); Rhizorhabdus dicambivorans [Li 2020]
- 0.72 µmol/min/mg (crude extract, at 23°C); Pseudomonas putida [Feng 1999]
- 0.75 µmol/min/mg (23ºC, with 2,5-xylenol as substrate, wild-type enzyme); Pseudomonas alcaligenes [Yeo 2003]
- 0.81 µmol/min/mg (23ºC, with 3-hydroxybenzoate as substrate, wild-type enzyme); Pseudomonas alcaligenes [Yeo 2003]
- 1.18 µmol/min/mg; Pseudaminobacter salicylatoxidans [Hintner 2001]
- 1.2 µmol/min/mg (pH 7.0, 22°C, extract from cells grown with benzoic acid); Haloferax sp. [Fu 1999]
- 1.4 µmol/min/mg (pH 7.0, 22°C, extract from cells grown with 3-phenylpropionic acid); Haloferax sp. [Fu 1999]
- 1.5 µmol/min/mg (pH 7.0, 22°C, extract from cells grown with cinnamic acid); Haloferax sp. [Fu 1999]
- 1040 µmol/min/mg; Klebsiella pneumoniae [Jones 1990]
- 12 µmol/min/mg; Moraxella osloensis [Crawford 1975]
- 145 µmol/min/mg (recombinant enzyme, pH 7.4, 30°C); Rhodococcus sp. [Liu 2010]
- 15.4 µmol/min/mg (substrate: 3-chlorogentisate, pH 7.4, 30°C); Rhizorhabdus dicambivorans [Li 2020]
- 23.2 µmol/min/mg (after 51.56fold purification, at 23°C); Pseudomonas alcaligenes [Feng 1999]
- 43.14 µmol/min/mg (after 59.92fold purification, at 23°C); Pseudomonas putida [Feng 1999]
- 484 µmol/min/mg; Delftia acidovorans [Harpel 1990a]
- 498 µmol/min/mg; Comamonas testosteroni [Harpel 1990a]

References:
[Jones 1990] Jones, D.C.N.; Cooper, R.A. Catabolism of 3-hydroxybenzoate by the gentisate pathway in Klebsiella pneumoniae M5a1 (1990), Arch. Microbiol., 154, 489-495.
[Crawford 1975] Crawford, R.I.; Hutton, S.W.; Chapman, P.J. Purification and properties of gentisate 1,2-dioxygenase from Moraxella osloensis (1975), J. Bacteriol., 121, 794-799.
[Harpel 1990a] Harpel, M.R.; Lipscomb, J.D. Gentisate 1,2-dioxygenase from pseudomonas. Purification, characterization, and comparison of the enzymes from Pseudomonas testosteroni and Pseudomonas acidovorans (1990), J. Biol. Chem., 265, 6301-6311.
[Harpel 1990c] Harpel, M.R.; Lipscomb, J.D. Gentisate 1,2-dioxygenase from Pseudomonas acidovorans (1990), Methods Enzymol., 188, 101-107.
[Suarez 1996] Suarez, M.; Ferrer, E.; Martin, M. Purification and biochemical characterization of gentisate 1,2-dioxygenase from Klebsiella pneumoniae M5a1 (1996), FEMS Microbiol. Lett., 143, 89-95.
[Suemori 1993] Suemori, A.; Kurane, R.; Tomizuka, N. Purification and properties of gentisate 1,2-dioxygenase from Rhodococcus erythropolis S-1 (1993), Biosci. Biotechnol. Biochem., 57, 1781-1783.
[Kiemer 1996] Kiemer, P.; Tshisuaka, B.; Fetzner, S.; Lingens, F. Degradation of benzoate via benzoyl-coenzyme A and gentisate by Bacillus stearothermophilus PK1, and purification of gentisate 1,2-dioxygenase (1996), Biol. Fertil. Soils, 23, 307-313.
[Werwath 1998] Werwath, J.; Arfmann, H.A.; Pieper, D.H.; Timmis, K.N.; Wittich, R.M. Biochemical and genetic characterization of a gentisate 1,2-dioxygenase from Sphingomonas sp. strain RW5 (1998), J. Bacteriol., 180, 4171-4176.
[Feng 1999] Feng, Y.; Khoo, H.E.; Poh, C.L. Purification and characterization of gentisate 1,2-dioxygenases from Pseudomonas alcaligenes NCIB 9867 and Pseudomonas putida NCIB 9869 (1999), Appl. Environ. Microbiol., 65, 946-950.
[Yeo 2003] Yeo, C.C.; Wong, M.V.; Feng, Y.; Song, K.P.; Poh, C.L. Molecular characterization of an inducible gentisate 1,2-dioxygenase gene, xlnE, from Pseudomonas alcaligenes NCIMB 9867 (2003), Gene, 312, 239-248.
[Shen 2005] Shen, X.H.; Jiang, C.Y.; Huang, Y.; Liu, Z.P.; Liu, S.J. Functional identification of novel genes involved in the glutathione-independent gentisate pathway in Corynebacterium glutamicum (2005), Appl. Environ. Microbiol., 71, 3442-3452.
[Hirano 2007] Hirano, S.; Morikawa, M.; Takano, K.; Imanaka, T.; Kanaya, S. Gentisate 1,2-dioxygenase from Xanthobacter polyaromaticivorans 127W (2007), Biosci. Biotechnol. Biochem., 71, 192-199.
[Tan 2005] Tan, C.L.; Yeo, C.C.; Khoo, H.E.; Poh, C.L. Replacement of tyrosine 181 by phenylalanine in gentisate 1,2-dioxygenase I from Pseudomonas alcaligenes NCIMB 9867 enhances catalytic activities (2005), J. Bacteriol., 187, 7543-7545.
[Adams 2006] Adams, M.A.; Singh, V.K.; Keller, B.O.; Jia, Z. Structural and biochemical characterization of gentisate 1,2-dioxygenase from Escherichia coli O157:H7 (2006), Mol. Microbiol., 61, 1469-1484.
[Liu 2007a] Liu, D.; Zhu, S.; Ni, J. Purification and characterization of a gentisate 1,2-dioxygenase from Ralstonia solanacearum GMI 1000 (2007), Ann. Microbiol., 57, 307-312.
[Liu 2007b] Liu, D.; Zhu, T.; Fan, L.; Quan, J.; Guo, H.; Ni, J. Identification of a novel gentisate 1,2-dioxygenase from Silicibacter pomeroyi (2007), Biotechnol. Lett., 29, 1529-1535.
[Chen 2008] Chen, J.; Li, W.; Wang, M.; Zhu, G.; Liu, D.; Sun, F.; Hao, N.; Li, X.; Rao, Z.; Zhang, X.C. Crystal structure and mutagenic analysis of GDOsp, a gentisate 1,2-dioxygenase from Silicibacter pomeroyi (2008), Protein Sci., 17, 1362-1373.
[Yeo 2007] Yeo, C.C.; Tan, C.L.; Gao, X.; Zhao, B.; Poh, C.L. Characterization of hbzE-encoded gentisate 1,2-dioxygenase from Pseudomonas alcaligenes NCIMB 9867 (2007), Res. Microbiol., 158, 608-616.
[Hintner 2001] Hintner, J.P.; Lechner, C.; Riegert, U.; Kuhm, A.E.; Storm, T.; Reemtsma, T.; Stolz, A. Direct ring fission of salicylate by a salicylate 1,2-dioxygenase activity from Pseudaminobacter salicylatoxidans (2001), J. Bacteriol., 183, 6936-6942.
[Hintner 2004a] Hintner, J.P.; Reemtsma, T.; Stolz, A. Biochemical and molecular characterization of a ring fission dioxygenase with the ability to oxidize (substituted) salicylate(s) from Pseudaminobacter salicylatoxidans (2004), J. Biol. Chem., 279, 37250-37260.
[Liu 2010] Liu, T.T.; Xu, Y.; Liu, H.; Luo, S.; Yin, Y.J.; Liu, S.J.; Zhou, N.Y. Functional characterization of a gene cluster involved in gentisate catabolism in Rhodococcus sp. strain NCIMB 12038 (2010), Appl. Microbiol. Biotechnol., 90, 671-678.
[Ferraroni 2013] Ferraroni, M.; Matera, I.; Buerger, S.; Reichert, S.; Steimer, L.; Scozzafava, A.; Stolz, A.; Briganti, F. The salicylate 1,2-dioxygenase as a model for a conventional gentisate 1,2-dioxygenase: crystal structures of the G106A mutant and its adducts with gentisate and salicylate (2013), FEBS J., 280, 1643-1652.
[Fu 1999] Fu, W.; Oriel, P. Degradation of 3-phenylpropionic acid by Haloferax sp. D1227 (1999), Extremophiles, 3, 45-53.
[Eppinger 2017] Eppinger, E.; Stolz, A. Expansion of the substrate range of the gentisate 1,2-dioxygenase from Corynebacterium glutamicum for the conversion of monohydroxylated benzoates (2017), Protein Eng. Des. Sel., 30, 57-65 .
[Huang 2015] Huang, L.; Hu, H.; Tang, H.; Liu, Y.; Xu, P.; Shi, J.; Lin, K.; Luo, Q.; Cui, C. Identification and characterization of a novel gentisate 1,2-dioxygenase gene from a halophilic Martelella strain (2015), Sci. Rep., 5, 14307 .
[Hintner 2004b] Hintner, J.P.; Reemtsma, T.; Stolz, A. Biochemical and molecular characterization of a ring fission dioxygenase with the ability to oxidize (substituted) salicylate(s) from Pseudaminobacter salicylatoxidans (2004), J. Biol. Chem., 279, 37250-37260 .
[Subbotina 2021] Subbotina, N.M.; Chernykh, A.M.; Taranov, A.I.; Shebanova, A.D.; Moiseeva, O.V.; Ferraroni, M.; Kolomytseva, M.P. Gentisate 1,2-dioxygenase from the gram-positive bacteria Rhodococcus opacus 1CP Identical active sites vs. different substrate selectivities (2021), Biochimie, 180, 90-103 .
[Li 2020] Li, N.; Peng, Q.; Yao, L.; He, Q.; Qiu, J.; Cao, H.; He, J.; Niu, Q.; Lu, Y.; Hui, F. Roles of the gentisate 1,2-dioxygenases DsmD and GtdA in the catabolism of the herbicide Dicamba in Rhizorhabdus dicambivorans Ndbn-20 (2020), J. Agric. Food Chem., 68, 9287-9298 .